MetaCyc pathway: kanosamine biosynthesis I

5 reactions in ModelSEED biochemistry, ordered through shared intermediates.

1. rxn04447 | R06594 | NAD + UDP-glucose <=> NADH + H+ + UDP-3-ketoglucose | dG'0 2.9 +/- 0.6 kcal/mol (eQuilibrator)
2. rxn25678 | RXN-9579.c | L-Glutamine + 2 H+ + UDP-3-ketoglucose <=> L-Glutamate + UDP-kanosamine
3. rxn25679 | RXN-9580.c | H2O + UDP-kanosamine => UDP + H+ + Kanosamine | EC 3.1.4.-; dG'0 -5.9 +/- 0.4 kcal/mol (eQuilibrator)
4. rxn25677 | RXN-9578.c | NAD + UDP-GLUCOSE <=> NADH + H+ + UDP-3-ketoglucose | dG'0 2.2 +/- 0.4 kcal/mol (eQuilibrator)
5. rxn43236 | unnamed reaction | L-Glutamine + UDP-3-ketoglucose <=> 2-Oxoglutaramate + UDP-kanosamine

Classes: Kanosamine Biosynthesis; Sugar Derivative Biosynthesis; Antibiotic Biosynthesis; Secondary Metabolite Biosynthesis

Contained in: superpathway of rifamycin B biosynthesis